N(6)-2-(4-aminophenyl)ethyladenosine
organism not stated, Comparative Toxicogenomics Database, MeSH C086112

Interactions in context:
- N(6)-2-(4-aminophenyl)ethyladenosine binds to and results in increased activity of ADORA3 protein (PMID 11992407)
